CCDC90B (Homo sapiens): relations recorded in Comparative Toxicogenomics Database
Pathway Commons computed the links between genes from records about chemicals. Many just mean that two genes share a chemical or a treatment in the cited papers.

CCDC90B has its state changed by AQP7 [PMID 11972053, 32406909]; AQP9 [PMID 11972053, 19341753, 32406909]; AS3MT [PMID 28537708, 32406909]; CTSL [PMID 23968587, 32406909]; GSTO1 [PMID 16930657, 32406909]; PNP [PMID 12928150, 19248796, 32406909]; SLCO1B1 [PMID 16479312, 32406909].
CCDC90B is affected by (-)-demecolcine [PMID 23649840]; 4,4'-sulfonyldiphenol [PMID 31945527]; CH-223191 [PMID 28655636]; Resveratrol [PMID 23557933]; aflatoxin B1 [PMID 20106945, 21641981, 22100608, 27153756]; all-trans-retinoic acid [PMID 23724009]; arsenite(3-) [PMID 32406909]; benzo[a]pyrene [PMID 20106945, 21632981, 22228805, 22316170, 27901495]; benzo[a]pyrene diol epoxide I [PMID 19150397]; cadmium dichloride [PMID 25596134]; chloroacetaldehyde [PMID 25596134]; cidofovir anhydrous [PMID 25596134]; cisplatin [PMID 25596134]; clodronic acid [PMID 25596134]; copper(II) sulfate [PMID 19549813]; cyclosporin A [PMID 20106945]; dicrotophos [PMID 28302478]; dioxygen [PMID 25596134]; doxorubicin [PMID 25529476]; ethyl methanesulfonate [PMID 23649840]; formaldehyde [PMID 23649840]; ifosfamide [PMID 25596134]; menadione [PMID 20044591]; methyl methanesulfonate [PMID 23649840]; paracetamol [PMID 25704631].
CCDC90B is affected by sodium arsenite [PMID 28595984, 34032870]; trichostatin A [PMID 24935251]; urethane [PMID 28818685].
CCDC90B is in a complex with G3BP1.